Type: complex
Organism: Homo sapiens

Targets:
- [this complex] up-regulates the activity of PROC by cleavage. PMID 29880919

Regulator: Thrombin-Thrombomodulin
Identifier: SIGNOR-C316
Members: F2, THBD